An enzyme

Reaction
2 L-glutamate + NAD+ = L-glutamine + 2-oxoglutarate + NADH + H+
(1a) L-glutamate + NH3 = L-glutamine + H2O
(1b) L-glutamate + NAD+ + H2O = NH3 + 2-oxoglutarate + NADH + H+

Reactions in KEGG
L-Glutamine + H2O <=> L-Glutamate + Ammonia (R00256)
2 L-Glutamate + NAD+ <=> L-Glutamine + 2-Oxoglutarate + NADH + H+ (R00093)
L-Glutamate + NAD+ + H2O <=> 2-Oxoglutarate + Ammonia + NADH + H+ (R00243)

Substrates
L-glutamate; NAD+; NH3; H2O

Products
L-glutamine; 2-oxoglutarate; NADH; H+; H2O; NH3

Pathways
Alanine, aspartate and glutamate metabolism (map00250)
Nitrogen metabolism (map00910)
Metabolic pathways (map01100)
Biosynthesis of secondary metabolites (map01110)
Microbial metabolism in diverse environments (map01120)

This enzyme is glutamate synthase (NADH).
EC 1.4.1.14
Class: Oxidoreductases > Acting on the CH-NH2 group of donors > With NAD+ or NADP+ as acceptor
Systematic name: L-glutamate:NAD+ oxidoreductase (transaminating)
Also called: glutamate (reduced nicotinamide adenine dinucleotide) synthase; NADH: GOGAT; L-glutamate synthase (NADH); L-glutamate synthetase; NADH-glutamate synthase; NADH-dependent glutamate synthase

Comment
A flavoprotein (FMN). The reaction takes place in the direction of L-glutamate production. The protein is composed of two domains, one hydrolysing L-glutamine to NH3 and L-glutamate (cf. EC 3.5.1.2, glutaminase), the other combining the produced NH3 with 2-oxoglutarate to produce a second molecule of L-glutamate (cf. EC 1.4.1.2, glutamate dehydrogenase).

Orthologs
glutamate synthase (NADH) (GLT1, K00264): budding yeast GLT1; Arabidopsis GLT1

History
EC 1.4.1.14 created 1978, modified 2019

References
Roon RJ et al. Glutamate synthase: properties of the reduced nicotinamide adenine dinucleotide-dependent enzyme from Saccharomyces cerevisiae. J Bacteriol 118:89-95 (1974) PMID:4362465
Boland MJ and Benny AG. Enzymes of nitrogen metabolism in legume nodules. Purification and properties of NADH-dependent glutamate synthase from lupin nodules. Eur J Biochem 79:355-62 (1977) PMID:21790
Masters DS Jr and Meister A. Inhibition of homocysteine sulfonamide of glutamate synthase purified from Saccharomyces cerevisiae. J Biol Chem 257:8711-5 (1982) PMID:7047525
Anderson MP et al. Purification and Characterization of NADH-Glutamate Synthase from Alfalfa Root Nodules. Plant Physiol 90:351-8 (1989) PMID:16666762
Blanco L et al. Molecular cloning, characterization and regulation of two different NADH-glutamate synthase cDNAs in bean nodules. Plant Cell Environ 31:454-72 (2008) PMID:18182018
